Glutamine synthetase (gene GLUL, UniProt P15104, HMDBP00670, locus 1q31); also called GS, Glutamate decarboxylase, Glutamate--ammonia ligase

Organism: Homo sapiens
Type: enzyme
EC: 6.3.1.2, 2.3.1.225
Location: Cytoplasm; Mitochondrion
General function: Involved in glutamate-ammonia ligase activity
Specific function: This enzyme has 2 functions: it catalyzes the production of glutamine and 4-aminobutanoate (gamma-aminobutyric acid, GABA), the latter in a pyridoxal phosphate-independent manner (By similarity). Essential for proliferation of fetal skin fibroblasts.
Domains: Gln-synt_C (PF00120), Gln-synt_N (PF03951)

Reactions:
reaction R00253 (experimental data)

Pathways:
Alanine, aspartate and glutamate metabolism (map00250); Arginine and proline metabolism (map00330); GABAergic synapse (map04727); Glutamatergic synapse (map04724); Glyoxylate and dicarboxylate metabolism (map00630); Nitrogen metabolism (map00910)

Associated metabolites:
L-Glutamine (PMID 16326016, 16382338, 16484281, 16530878, 16547651); L-Glutamic acid (PMID 16673373, 16973920, 17284842, 16876704); L-Methionine (PMID 4144717, 4308004, 6127334); Diazoxide (PMID 7926271); Ceftriaxone (PMID 10696140, 20423712); Adenosine triphosphate; Ammonia; ADP; Phosphate; gamma-Aminobutyric acid

Gene Ontology:
Biological process: glutamine biosynthetic process; cell proliferation; response to glucose stimulus; neurotransmitter uptake; glutamate catabolic process; cellular nitrogen compound metabolic process
Cellular component: cytosol; mitochondrion
Function: ligase activity, forming carbon-nitrogen bonds; ligase activity; glutamate-ammonia ligase activity; catalytic activity; acid-ammonia (or amide) ligase activity; ammonia ligase activity
Molecular function: glutamate decarboxylase activity; glutamate-ammonia ligase activity; ATP binding
Process: metabolic process; cellular amino acid and derivative metabolic process; nitrogen compound metabolic process; cellular metabolic process; cellular amino acid metabolic process; glutamine biosynthetic process; glutamine metabolic process; glutamine family amino acid metabolic process

References:
PMID 15489334, PMID 16710414, PMID 17974005, PMID 2888076, PMID 1681907, PMID 7909780, PMID 12387715, PMID 18662667, PMID 18555765, PMID 16267323